Hydroxyl Radical (part 2 of 3)
Homo sapiens, Comparative Toxicogenomics Database, MeSH D017665

- [[Hydroxyl Radical results in increased oxidation of dimethylselenide] which results in decreased ncRNA transcription] which results in decreased expression of DHCR24 mRNA, in Lung, Epithelial Cells, Cell Line (PMID 33656867)
- [[Hydroxyl Radical results in increased oxidation of dimethylselenide] which results in decreased ncRNA transcription] which results in decreased expression of EEF2K mRNA, in Lung, Epithelial Cells, Cell Line (PMID 33656867)
- [[Hydroxyl Radical results in increased oxidation of dimethylselenide] which results in decreased ncRNA transcription] which results in decreased expression of ELK3 mRNA, in Lung, Epithelial Cells, Cell Line (PMID 33656867)
- [[Hydroxyl Radical results in increased oxidation of dimethylselenide] which results in decreased ncRNA transcription] which results in decreased expression of FAM117A mRNA, in Lung, Epithelial Cells, Cell Line (PMID 33656867)
- [[Hydroxyl Radical results in increased oxidation of dimethylselenide] which results in decreased ncRNA transcription] which results in decreased expression of FAM83A mRNA, in Lung, Epithelial Cells, Cell Line (PMID 33656867)
- [[Hydroxyl Radical results in increased oxidation of dimethylselenide] which results in decreased ncRNA transcription] which results in decreased expression of FAT2 mRNA, in Lung, Epithelial Cells, Cell Line (PMID 33656867)
- [[Hydroxyl Radical results in increased oxidation of dimethylselenide] which results in decreased ncRNA transcription] which results in decreased expression of FDFT1 mRNA, in Lung, Epithelial Cells, Cell Line (PMID 33656867)
- [[Hydroxyl Radical results in increased oxidation of dimethylselenide] which results in decreased ncRNA transcription] which results in decreased expression of FLRT1 mRNA, in Lung, Epithelial Cells, Cell Line (PMID 33656867)
- [[Hydroxyl Radical results in increased oxidation of dimethylselenide] which results in decreased ncRNA transcription] which results in decreased expression of GAPDH mRNA, in Lung, Epithelial Cells, Cell Line (PMID 33656867)
- [[Hydroxyl Radical results in increased oxidation of dimethylselenide] which results in decreased ncRNA transcription] which results in decreased expression of HMGCS1 mRNA, in Lung, Epithelial Cells, Cell Line (PMID 33656867)
- [[Hydroxyl Radical results in increased oxidation of dimethylselenide] which results in decreased ncRNA transcription] which results in decreased expression of ITGA5 mRNA, in Lung, Epithelial Cells, Cell Line (PMID 33656867)
- [[Hydroxyl Radical results in increased oxidation of dimethylselenide] which results in decreased ncRNA transcription] which results in decreased expression of LAMB1 mRNA, in Lung, Epithelial Cells, Cell Line (PMID 33656867)
- [[Hydroxyl Radical results in increased oxidation of dimethylselenide] which results in decreased ncRNA transcription] which results in decreased expression of LASP1 mRNA, in Lung, Epithelial Cells, Cell Line (PMID 33656867)
- [[Hydroxyl Radical results in increased oxidation of dimethylselenide] which results in decreased ncRNA transcription] which results in decreased expression of LDHA mRNA, in Lung, Epithelial Cells, Cell Line (PMID 33656867)
- [[Hydroxyl Radical results in increased oxidation of dimethylselenide] which results in decreased ncRNA transcription] which results in decreased expression of LOXL2 mRNA, in Lung, Epithelial Cells, Cell Line (PMID 33656867)
- [[Hydroxyl Radical results in increased oxidation of dimethylselenide] which results in decreased ncRNA transcription] which results in decreased expression of LRFN1 mRNA, in Lung, Epithelial Cells, Cell Line (PMID 33656867)
- [[Hydroxyl Radical results in increased oxidation of dimethylselenide] which results in decreased ncRNA transcription] which results in decreased expression of LRP8 mRNA, in Lung, Epithelial Cells, Cell Line (PMID 33656867)
- [[Hydroxyl Radical results in increased oxidation of dimethylselenide] which results in decreased ncRNA transcription] which results in decreased expression of LSS mRNA, in Lung, Epithelial Cells, Cell Line (PMID 33656867)
- [[Hydroxyl Radical results in increased oxidation of dimethylselenide] which results in decreased ncRNA transcription] which results in decreased expression of MED11 mRNA, in Lung, Epithelial Cells, Cell Line (PMID 33656867)
- [[Hydroxyl Radical results in increased oxidation of dimethylselenide] which results in decreased ncRNA transcription] which results in decreased expression of MEST mRNA, in Lung, Epithelial Cells, Cell Line (PMID 33656867)
- [[Hydroxyl Radical results in increased oxidation of dimethylselenide] which results in decreased ncRNA transcription] which results in decreased expression of MGAT2 mRNA, in Lung, Epithelial Cells, Cell Line (PMID 33656867)
- [[Hydroxyl Radical results in increased oxidation of dimethylselenide] which results in decreased ncRNA transcription] which results in decreased expression of MST1R mRNA, in Lung, Epithelial Cells, Cell Line (PMID 33656867)
- [[Hydroxyl Radical results in increased oxidation of dimethylselenide] which results in decreased ncRNA transcription] which results in decreased expression of MT1X mRNA, in Lung, Epithelial Cells, Cell Line (PMID 33656867)
- [[Hydroxyl Radical results in increased oxidation of dimethylselenide] which results in decreased ncRNA transcription] which results in decreased expression of MYADM mRNA, in Lung, Epithelial Cells, Cell Line (PMID 33656867)
- [[Hydroxyl Radical results in increased oxidation of dimethylselenide] which results in decreased ncRNA transcription] which results in decreased expression of NETO1 mRNA, in Lung, Epithelial Cells, Cell Line (PMID 33656867)
- [[Hydroxyl Radical results in increased oxidation of dimethylselenide] which results in decreased ncRNA transcription] which results in decreased expression of NPAS2 mRNA, in Lung, Epithelial Cells, Cell Line (PMID 33656867)
- [[Hydroxyl Radical results in increased oxidation of dimethylselenide] which results in decreased ncRNA transcription] which results in decreased expression of NRP1 mRNA, in Lung, Epithelial Cells, Cell Line (PMID 33656867)
- [[Hydroxyl Radical results in increased oxidation of dimethylselenide] which results in decreased ncRNA transcription] which results in decreased expression of OAS1 mRNA, in Lung, Epithelial Cells, Cell Line (PMID 33656867)
- [[Hydroxyl Radical results in increased oxidation of dimethylselenide] which results in decreased ncRNA transcription] which results in decreased expression of P4HA1 mRNA, in Lung, Epithelial Cells, Cell Line (PMID 33656867)
- [[Hydroxyl Radical results in increased oxidation of dimethylselenide] which results in decreased ncRNA transcription] which results in decreased expression of PDHB mRNA, in Lung, Epithelial Cells, Cell Line (PMID 33656867)
- [[Hydroxyl Radical results in increased oxidation of dimethylselenide] which results in decreased ncRNA transcription] which results in decreased expression of PGP mRNA, in Lung, Epithelial Cells, Cell Line (PMID 33656867)
- [[Hydroxyl Radical results in increased oxidation of dimethylselenide] which results in decreased ncRNA transcription] which results in decreased expression of PHLDA1 mRNA, in Lung, Epithelial Cells, Cell Line (PMID 33656867)
- [[Hydroxyl Radical results in increased oxidation of dimethylselenide] which results in decreased ncRNA transcription] which results in decreased expression of PLEKHA2 mRNA, in Lung, Epithelial Cells, Cell Line (PMID 33656867)
- [[Hydroxyl Radical results in increased oxidation of dimethylselenide] which results in decreased ncRNA transcription] which results in decreased expression of PLIN3 mRNA, in Lung, Epithelial Cells, Cell Line (PMID 33656867)
- [[Hydroxyl Radical results in increased oxidation of dimethylselenide] which results in decreased ncRNA transcription] which results in decreased expression of PPAT mRNA, in Lung, Epithelial Cells, Cell Line (PMID 33656867)
- [[Hydroxyl Radical results in increased oxidation of dimethylselenide] which results in decreased ncRNA transcription] which results in decreased expression of PRICKLE1 mRNA, in Lung, Epithelial Cells, Cell Line (PMID 33656867)
- [[Hydroxyl Radical results in increased oxidation of dimethylselenide] which results in decreased ncRNA transcription] which results in decreased expression of PRR11 mRNA, in Lung, Epithelial Cells, Cell Line (PMID 33656867)
- [[Hydroxyl Radical results in increased oxidation of dimethylselenide] which results in decreased ncRNA transcription] which results in decreased expression of PRSS23 mRNA, in Lung, Epithelial Cells, Cell Line (PMID 33656867)
- [[Hydroxyl Radical results in increased oxidation of dimethylselenide] which results in decreased ncRNA transcription] which results in decreased expression of PTGIR mRNA, in Lung, Epithelial Cells, Cell Line (PMID 33656867)
- [[Hydroxyl Radical results in increased oxidation of dimethylselenide] which results in decreased ncRNA transcription] which results in decreased expression of PTHLH mRNA, in Lung, Epithelial Cells, Cell Line (PMID 33656867)
- [[Hydroxyl Radical results in increased oxidation of dimethylselenide] which results in decreased ncRNA transcription] which results in decreased expression of RNF26 mRNA, in Lung, Epithelial Cells, Cell Line (PMID 33656867)
- [[Hydroxyl Radical results in increased oxidation of dimethylselenide] which results in decreased ncRNA transcription] which results in decreased expression of ROBO4 mRNA, in Lung, Epithelial Cells, Cell Line (PMID 33656867)
- [[Hydroxyl Radical results in increased oxidation of dimethylselenide] which results in decreased ncRNA transcription] which results in decreased expression of SAPCD2 mRNA, in Lung, Epithelial Cells, Cell Line (PMID 33656867)
- [[Hydroxyl Radical results in increased oxidation of dimethylselenide] which results in decreased ncRNA transcription] which results in decreased expression of SHISA9 mRNA, in Lung, Epithelial Cells, Cell Line (PMID 33656867)
- [[Hydroxyl Radical results in increased oxidation of dimethylselenide] which results in decreased ncRNA transcription] which results in decreased expression of SLC2A4 mRNA, in Lung, Epithelial Cells, Cell Line (PMID 33656867)
- [[Hydroxyl Radical results in increased oxidation of dimethylselenide] which results in decreased ncRNA transcription] which results in decreased expression of SPATC1L mRNA, in Lung, Epithelial Cells, Cell Line (PMID 33656867)
- [[Hydroxyl Radical results in increased oxidation of dimethylselenide] which results in decreased ncRNA transcription] which results in decreased expression of TGFBR2 mRNA, in Lung, Epithelial Cells, Cell Line (PMID 33656867)
- [[Hydroxyl Radical results in increased oxidation of dimethylselenide] which results in decreased ncRNA transcription] which results in decreased expression of TMEM102 mRNA, in Lung, Epithelial Cells, Cell Line (PMID 33656867)
- [[Hydroxyl Radical results in increased oxidation of dimethylselenide] which results in decreased ncRNA transcription] which results in decreased expression of TUBA1C mRNA, in Lung, Epithelial Cells, Cell Line (PMID 33656867)
- [[Hydroxyl Radical results in increased oxidation of dimethylselenide] which results in decreased ncRNA transcription] which results in decreased expression of TWNK mRNA, in Lung, Epithelial Cells, Cell Line (PMID 33656867)
- [[Hydroxyl Radical results in increased oxidation of dimethylselenide] which results in decreased ncRNA transcription] which results in decreased expression of VIM mRNA, in Lung, Epithelial Cells, Cell Line (PMID 33656867)
- [[Hydroxyl Radical results in increased oxidation of dimethylselenide] which results in decreased ncRNA transcription] which results in decreased expression of WDR77 mRNA, in Lung, Epithelial Cells, Cell Line (PMID 33656867)
- [[Hydroxyl Radical results in increased oxidation of dimethylselenide] which results in decreased ncRNA transcription] which results in increased expression of GPR84 mRNA, in Lung, Epithelial Cells, Cell Line (PMID 33656867)
- [[Hydroxyl Radical results in increased oxidation of dimethylselenide] which results in decreased ncRNA transcription] which results in increased expression of HTRA4 mRNA, in Lung, Epithelial Cells, Cell Line (PMID 33656867)
- [[Hydroxyl Radical results in increased oxidation of dimethylselenide] which results in decreased ncRNA transcription] which results in increased expression of PPP1R3F mRNA, in Lung, Epithelial Cells, Cell Line (PMID 33656867)
- [[Hydroxyl Radical results in increased oxidation of dimethylselenide] which results in decreased ncRNA transcription] which results in increased expression of PRKCG mRNA, in Lung, Epithelial Cells, Cell Line (PMID 33656867)
- [[Hydroxyl Radical results in increased oxidation of dimethylselenide] which results in decreased ncRNA transcription] which results in increased expression of SLC11A1 mRNA, in Lung, Epithelial Cells, Cell Line (PMID 33656867)
- [[Hydroxyl Radical results in increased oxidation of dimethylselenide] which results in decreased ncRNA transcription] which results in increased expression of ZNF385A mRNA, in Lung, Epithelial Cells, Cell Line (PMID 33656867)
- [Hydroxyl Radical results in increased oxidation of dimethylselenide] which results in increased ncRNA transcription, in Lung, Epithelial Cells, Cell Line (PMID 33656867)
- [[Hydroxyl Radical results in increased oxidation of dimethylselenide] which results in increased ncRNA transcription] which results in decreased expression of CD59 mRNA, in Lung, Epithelial Cells, Cell Line (PMID 33656867)
- [[Hydroxyl Radical results in increased oxidation of dimethylselenide] which results in increased ncRNA transcription] which results in decreased expression of CLDN11 mRNA, in Lung, Epithelial Cells, Cell Line (PMID 33656867)
- [[Hydroxyl Radical results in increased oxidation of dimethylselenide] which results in increased ncRNA transcription] which results in decreased expression of DBNL mRNA, in Lung, Epithelial Cells, Cell Line (PMID 33656867)
- [[Hydroxyl Radical results in increased oxidation of dimethylselenide] which results in increased ncRNA transcription] which results in decreased expression of EXTL2 mRNA, in Lung, Epithelial Cells, Cell Line (PMID 33656867)
- [[Hydroxyl Radical results in increased oxidation of dimethylselenide] which results in increased ncRNA transcription] which results in decreased expression of FRMD4A mRNA, in Lung, Epithelial Cells, Cell Line (PMID 33656867)
- [[Hydroxyl Radical results in increased oxidation of dimethylselenide] which results in increased ncRNA transcription] which results in decreased expression of GYS1 mRNA, in Lung, Epithelial Cells, Cell Line (PMID 33656867)
- [[Hydroxyl Radical results in increased oxidation of dimethylselenide] which results in increased ncRNA transcription] which results in decreased expression of KIAA1549L mRNA, in Lung, Epithelial Cells, Cell Line (PMID 33656867)
- [[Hydroxyl Radical results in increased oxidation of dimethylselenide] which results in increased ncRNA transcription] which results in decreased expression of MIRLET7BHG mRNA, in Lung, Epithelial Cells, Cell Line (PMID 33656867)
- [[Hydroxyl Radical results in increased oxidation of dimethylselenide] which results in increased ncRNA transcription] which results in decreased expression of NAV1 mRNA, in Lung, Epithelial Cells, Cell Line (PMID 33656867)
- [[Hydroxyl Radical results in increased oxidation of dimethylselenide] which results in increased ncRNA transcription] which results in decreased expression of POLM mRNA, in Lung, Epithelial Cells, Cell Line (PMID 33656867)
- [[Hydroxyl Radical results in increased oxidation of dimethylselenide] which results in increased ncRNA transcription] which results in decreased expression of PRXL2B mRNA, in Lung, Epithelial Cells, Cell Line (PMID 33656867)
- [[Hydroxyl Radical results in increased oxidation of dimethylselenide] which results in increased ncRNA transcription] which results in increased expression of ACER2 mRNA, in Lung, Epithelial Cells, Cell Line (PMID 33656867)
- [[Hydroxyl Radical results in increased oxidation of dimethylselenide] which results in increased ncRNA transcription] which results in increased expression of ACSM3 mRNA, in Lung, Epithelial Cells, Cell Line (PMID 33656867)
- [[Hydroxyl Radical results in increased oxidation of dimethylselenide] which results in increased ncRNA transcription] which results in increased expression of AKAP8L mRNA, in Lung, Epithelial Cells, Cell Line (PMID 33656867)
- [[Hydroxyl Radical results in increased oxidation of dimethylselenide] which results in increased ncRNA transcription] which results in increased expression of ALOX5 mRNA, in Lung, Epithelial Cells, Cell Line (PMID 33656867)
- [[Hydroxyl Radical results in increased oxidation of dimethylselenide] which results in increased ncRNA transcription] which results in increased expression of ANK1 mRNA, in Lung, Epithelial Cells, Cell Line (PMID 33656867)
- [[Hydroxyl Radical results in increased oxidation of dimethylselenide] which results in increased ncRNA transcription] which results in increased expression of APBA1 mRNA, in Lung, Epithelial Cells, Cell Line (PMID 33656867)
- [[Hydroxyl Radical results in increased oxidation of dimethylselenide] which results in increased ncRNA transcription] which results in increased expression of ASRGL1 mRNA, in Lung, Epithelial Cells, Cell Line (PMID 33656867)
- [[Hydroxyl Radical results in increased oxidation of dimethylselenide] which results in increased ncRNA transcription] which results in increased expression of ATOSA mRNA, in Lung, Epithelial Cells, Cell Line (PMID 33656867)
- [[Hydroxyl Radical results in increased oxidation of dimethylselenide] which results in increased ncRNA transcription] which results in increased expression of BAX mRNA, in Lung, Epithelial Cells, Cell Line (PMID 33656867)
- [[Hydroxyl Radical results in increased oxidation of dimethylselenide] which results in increased ncRNA transcription] which results in increased expression of BRMS1L mRNA, in Lung, Epithelial Cells, Cell Line (PMID 33656867)
- [[Hydroxyl Radical results in increased oxidation of dimethylselenide] which results in increased ncRNA transcription] which results in increased expression of BRSK1 mRNA, in Lung, Epithelial Cells, Cell Line (PMID 33656867)
- [[Hydroxyl Radical results in increased oxidation of dimethylselenide] which results in increased ncRNA transcription] which results in increased expression of C11ORF96 mRNA, in Lung, Epithelial Cells, Cell Line (PMID 33656867)
- [[Hydroxyl Radical results in increased oxidation of dimethylselenide] which results in increased ncRNA transcription] which results in increased expression of C17ORF100 mRNA, in Lung, Epithelial Cells, Cell Line (PMID 33656867)
- [[Hydroxyl Radical results in increased oxidation of dimethylselenide] which results in increased ncRNA transcription] which results in increased expression of C22ORF23 mRNA, in Lung, Epithelial Cells, Cell Line (PMID 33656867)
- [[Hydroxyl Radical results in increased oxidation of dimethylselenide] which results in increased ncRNA transcription] which results in increased expression of CABYR mRNA, in Lung, Epithelial Cells, Cell Line (PMID 33656867)
- [[Hydroxyl Radical results in increased oxidation of dimethylselenide] which results in increased ncRNA transcription] which results in increased expression of CACNB2 mRNA, in Lung, Epithelial Cells, Cell Line (PMID 33656867)
- [[Hydroxyl Radical results in increased oxidation of dimethylselenide] which results in increased ncRNA transcription] which results in increased expression of CALML3 mRNA, in Lung, Epithelial Cells, Cell Line (PMID 33656867)
- [[Hydroxyl Radical results in increased oxidation of dimethylselenide] which results in increased ncRNA transcription] which results in increased expression of CAPZA3 mRNA, in Lung, Epithelial Cells, Cell Line (PMID 33656867)
- [[Hydroxyl Radical results in increased oxidation of dimethylselenide] which results in increased ncRNA transcription] which results in increased expression of CASZ1 mRNA, in Lung, Epithelial Cells, Cell Line (PMID 33656867)
- [[Hydroxyl Radical results in increased oxidation of dimethylselenide] which results in increased ncRNA transcription] which results in increased expression of CCDC166 mRNA, in Lung, Epithelial Cells, Cell Line (PMID 33656867)
- [[Hydroxyl Radical results in increased oxidation of dimethylselenide] which results in increased ncRNA transcription] which results in increased expression of CCL27 mRNA, in Lung, Epithelial Cells, Cell Line (PMID 33656867)
- [[Hydroxyl Radical results in increased oxidation of dimethylselenide] which results in increased ncRNA transcription] which results in increased expression of CD82 mRNA, in Lung, Epithelial Cells, Cell Line (PMID 33656867)
- [[Hydroxyl Radical results in increased oxidation of dimethylselenide] which results in increased ncRNA transcription] which results in increased expression of CEBPA mRNA, in Lung, Epithelial Cells, Cell Line (PMID 33656867)
- [[Hydroxyl Radical results in increased oxidation of dimethylselenide] which results in increased ncRNA transcription] which results in increased expression of CEP76 mRNA, in Lung, Epithelial Cells, Cell Line (PMID 33656867)
- [[Hydroxyl Radical results in increased oxidation of dimethylselenide] which results in increased ncRNA transcription] which results in increased expression of CES2 mRNA, in Lung, Epithelial Cells, Cell Line (PMID 33656867)
- [[Hydroxyl Radical results in increased oxidation of dimethylselenide] which results in increased ncRNA transcription] which results in increased expression of CES3 mRNA, in Lung, Epithelial Cells, Cell Line (PMID 33656867)
- [[Hydroxyl Radical results in increased oxidation of dimethylselenide] which results in increased ncRNA transcription] which results in increased expression of CGB7 mRNA, in Lung, Epithelial Cells, Cell Line (PMID 33656867)
- [[Hydroxyl Radical results in increased oxidation of dimethylselenide] which results in increased ncRNA transcription] which results in increased expression of CLUL1 mRNA, in Lung, Epithelial Cells, Cell Line (PMID 33656867)
- [[Hydroxyl Radical results in increased oxidation of dimethylselenide] which results in increased ncRNA transcription] which results in increased expression of CMTM2 mRNA, in Lung, Epithelial Cells, Cell Line (PMID 33656867)
- [[Hydroxyl Radical results in increased oxidation of dimethylselenide] which results in increased ncRNA transcription] which results in increased expression of CPM mRNA, in Lung, Epithelial Cells, Cell Line (PMID 33656867)
- [[Hydroxyl Radical results in increased oxidation of dimethylselenide] which results in increased ncRNA transcription] which results in increased expression of CSPG4 mRNA, in Lung, Epithelial Cells, Cell Line (PMID 33656867)
- [[Hydroxyl Radical results in increased oxidation of dimethylselenide] which results in increased ncRNA transcription] which results in increased expression of CTH mRNA, in Lung, Epithelial Cells, Cell Line (PMID 33656867)
- [[Hydroxyl Radical results in increased oxidation of dimethylselenide] which results in increased ncRNA transcription] which results in increased expression of CYFIP2 mRNA, in Lung, Epithelial Cells, Cell Line (PMID 33656867)
- [[Hydroxyl Radical results in increased oxidation of dimethylselenide] which results in increased ncRNA transcription] which results in increased expression of DDB2 mRNA, in Lung, Epithelial Cells, Cell Line (PMID 33656867)
- [[Hydroxyl Radical results in increased oxidation of dimethylselenide] which results in increased ncRNA transcription] which results in increased expression of DHRS3 mRNA, in Lung, Epithelial Cells, Cell Line (PMID 33656867)
- [[Hydroxyl Radical results in increased oxidation of dimethylselenide] which results in increased ncRNA transcription] which results in increased expression of DNAI4 mRNA, in Lung, Epithelial Cells, Cell Line (PMID 33656867)
- [[Hydroxyl Radical results in increased oxidation of dimethylselenide] which results in increased ncRNA transcription] which results in increased expression of DNAJA4 mRNA, in Lung, Epithelial Cells, Cell Line (PMID 33656867)
- [[Hydroxyl Radical results in increased oxidation of dimethylselenide] which results in increased ncRNA transcription] which results in increased expression of DRAM1 mRNA, in Lung, Epithelial Cells, Cell Line (PMID 33656867)
- [[Hydroxyl Radical results in increased oxidation of dimethylselenide] which results in increased ncRNA transcription] which results in increased expression of DUOX1 mRNA, in Lung, Epithelial Cells, Cell Line (PMID 33656867)
- [[Hydroxyl Radical results in increased oxidation of dimethylselenide] which results in increased ncRNA transcription] which results in increased expression of EPS8L2 mRNA, in Lung, Epithelial Cells, Cell Line (PMID 33656867)
- [[Hydroxyl Radical results in increased oxidation of dimethylselenide] which results in increased ncRNA transcription] which results in increased expression of ETNK1 mRNA, in Lung, Epithelial Cells, Cell Line (PMID 33656867)
- [[Hydroxyl Radical results in increased oxidation of dimethylselenide] which results in increased ncRNA transcription] which results in increased expression of EXO5 mRNA, in Lung, Epithelial Cells, Cell Line (PMID 33656867)
- [[Hydroxyl Radical results in increased oxidation of dimethylselenide] which results in increased ncRNA transcription] which results in increased expression of FAM13B mRNA, in Lung, Epithelial Cells, Cell Line (PMID 33656867)
